Protein lipoylation via endogenous pathway in Cryptococcus deneoformans (strain B-3501A) (Cryptococcus neoformans var. neoformans serotype D)

Class: Protein modification

Sub-pathway: protein N(6)-(lipoyl)lysine from octanoyl-[acyl-carrier-protein]
Step 2 of 2: Lipoyl synthase, mitochondrial, gene CNBI2500, UniProt P0CO59, EC 2.8.1.8
  [[Fe-S] cluster scaffold protein carrying a second [4Fe-4S](2+) cluster] + N(6)-octanoyl-L-lysyl-[protein] + 2 oxidized [2Fe-2S]-[ferredoxin] + 2 S-adenosyl-L-methionine + 4 H(+) = [[Fe-S] cluster scaffold protein] + N(6)-[(R)-dihydrolipoyl]-L-lysyl-[protein] + 4 Fe(3+) + 2 hydrogen sulfide + 2 5'-deoxyadenosine + 2 L-methionine + 2 reduced [2Fe-2S]-[ferredoxin] [RHEA:16585]
  Cofactors: [4Fe-4S] cluster
  Location: Mitochondrion
  Function: Catalyzes the radical-mediated insertion of two sulfur atoms into the C-6 and C-8 positions of the octanoyl moiety bound to the lipoyl domains of lipoate-dependent enzymes, thereby converting the octanoylated domains into lipoylated derivatives.
  Evidence for the pathway: by sequence model
